Possible Homo sapiens genes, matched automatically to the figure's text: TIRAP, MYD88, RAC1, NOD1, CYLD, TLR4, AIM2, IRF3

Caption: K. pneumoniae subverts the innate immune response in epithelial cells to suppress early inflammation and evade immune surveillance. (A) Via a NOD1-dependent pathway, K. pneumoniae upregulates the deubiquitinase CYLD, leading to attenuated NF-κB activation and a diminished inflammatory response. (B) The virulence factors LPS O-polysaccharide and pullulanase PulA decrease the expression of proinflammatory cytokines (IL-1β, TNF-α, and IL-8) by impairing the activation of the TLR2-TLR4-MyD88 pathway and subsequent NF-κB signaling. (C) CPS and O-polysaccharide promote SARM1 expression via IFN production induced by the TLR4-TRIF-TBK1-IRF3 signaling axis. SARM1 then negatively regulates both MyD88 and TRIF, thereby suppressing AIM2 inflammasome activation and antagonizing host immunity. Created with Figdraw.com. Author: [Yangseng Wang], (accessed on 28 December 2025)
Paper: Prevalence, Virulence, and Pathogenic Mechanisms of Mastitis-Associated Klebsiella pneumoniae in Herds and Phage-Based Control Strategies. Wenhui Li, et al. Vet Sci. 2026 Apr;13(4). PMC13120024, F4
Pathway figure: Prevalence, Virulence, and Pathogenic Mechanisms of Mastitis-Associated Klebsiella pneumoniae in Herds and Phage-Based Control Strategies
